MNXR130845: galactokinase

Reaction: L-Altrose 1-phosphate + ADP = ATP + L-Altrose
Not balanced or not checked.
Compounds:
- L-Altrose 1-phosphate (MNXM168092; sabiorkM:27072)
- ADP (MNXM40333; chebi:456216), C10H12N5O10P2, charge -3, SMILES NC1=NC=NC2=C1N=CN2[C@@H]1O[C@H](COP(=O)([O-])OP(=O)([O-])[O-])[C@@H](O)[C@H]1O
- ATP (MNXM3; chebi:30616), C10H12N5O13P3, charge -4, SMILES NC1=NC=NC2=C1N=CN2[C@@H]1O[C@H](COP(=O)([O-])OP(=O)([O-])OP(=O)([O-])[O-])[C@@H](O)[C@H]1O
- L-Altrose (MNXM731389; sabiorkM:27073)
EC numbers: 2.7.1.6 (galactokinase)

The same reaction in each source database:
- SABIO-RK 11844: ATP + L-Altrose = ADP + L-Altrose 1-phosphate
